SRC (SRC proto-oncogene, non-receptor tyrosine kinase)
Sus scrofa, Phospho.ELM

Substrates and sites (1):
- ANXA2 (annexin A2): Y24 EGDHSTPASAYGSVKAYTNFD; PMID 2456953
